Sulfamycin B
KEGG compound C12055

Properties
- Formula: C54H52N16O16S2
- Exact mass: 1244.3189
- Mol weight: 1245.2183

Cross-references
- PubChem: 14210
- ChEBI: 29680
- NIKKAJI: J759.647B
